MNXR191141: L-leucine transport out via proton antiport (periplasm)

Reaction: PMF (MNXM01) [side 1] + L-leucine (MNXM1106761) [side 2] = PMF (MNXM01) [side 2] + L-leucine (MNXM1106761) [side 1]
Mass and charge balanced. Transport between compartments.

The same reaction in each source database:
- BiGG LEUt3pp (L-leucine transport out via proton antiport (periplasm)): H+ [cytosol] + L-Leucine [periplasm] = L-Leucine [cytosol] + H+ [periplasm]
- BiGG LEUt6 (L leucine transport in via proton antiport vacuolar): H+ [cytosol] + L-Leucine [vacuole] = L-Leucine [cytosol] + H+ [vacuole]
- MetaCyc TRANS-RXN0-270 (L-leucine:proton antiport): H+ [outside] + L-leucine [inside] <=> H+ [inside] + L-leucine [outside]
- Rhea 28731: L-leucine(in) + H(+)(out) = L-leucine(out) + H(+)(in)
- ModelSEED rxn13339 (L-leucine transport in via proton antiport (vacuolar); L-leucine transport in via proton antiport; L-leucine:proton antiport; LEUt6; TRANS-RXN0-270.cp): H+ [outside] + L-Leucine [inside] = H+ [inside] + L-Leucine [outside]
- ModelSEED rxn29140 (TRANS-RXN0-270.cp; L-leucine transport in via proton antiport; L-leucine:proton antiport): H+ [outside] + L-Leucine [inside] = H+ [inside] + L-Leucine [outside]
